# Timoprazole (INN)
KEGG drug D05900

Properties
Formula: C13H11N3OS
Exact mass: 257.0623
Mol weight: 257.31

Efficacy
Antisecretory (gastric acid), Proton pump inhibitor

Targets
ATP4

Pathways of the targets
Collecting duct acid secretion (hsa04966)
Gastric acid secretion (hsa04971)

Interactions
Drug interaction

Class
Gastrointestinal agent
DG01975  Agents for peptic ulcer
DG01646  Proton pump inhibitor (PPI)

Classification
Drug groups > Gastrointestinal agent > DG01975  Agents for peptic ulcer > DG01646  Proton pump inhibitor (PPI)
Target-based classification of drugs > Enzymes > Hydrolases (EC3) > ATPase > ATP4

Comment
Benzimidazole derivative

Cross-references
CAS: 57237-97-5
PubChem: 17398308
LigandBox: D05900
NIKKAJI: J11.738B
